pathway: Pentose and glucuronate interconversions

ModelSEED model template for Gram-positive bacteria, version 7. Each reaction is followed by the functional roles that bring it into a model.

H2O + NADP + 2,5-Dioxopentanoate => NADPH + 2-Oxoglutarate + 2 H+ (rxn00196; conditional)
  requires: 2-ketoglutaric semialdehyde dehydrogenase (EC 1.2.1.26) OR Ketoglutarate semialdehyde dehydrogenase (EC 1.2.1.26) OR 2,5-dioxovalerate dehydrogenase (EC 1.2.1.26)
H2O + 2 NAD + UDP-glucose <=> 2 NADH + 3 H+ + UDPglucuronate (rxn00211; conditional)
  requires: UDP-glucose dehydrogenase (EC 1.1.1.22) OR UDP-glucose dehydrogenase in teichuronic acid synthesis TuaD (EC 1.1.1.22) OR UDP-glucose 6-dehydrogenase (EC 1.1.1.22) OR UDP-glucose dehydrogenase in hyaluronic acid synthesis (EC 1.1.1.22)
UTP + 1-Phospho-alpha-D-glucuronate => PPi + UDPglucuronate (rxn01005; conditional)
UTP + Glucose-1-phosphate => PPi + UDP-glucose (rxn00213; conditional)
  requires: UTP--glucose-1-phosphate uridylyltransferase (EC 2.7.7.9)
NADP + Xylitol <=> NADPH + H+ + Xylose (rxn01043; conditional)
NAD + Xylose <=> NADH + H+ + D-Xylonolactone (rxn01041; conditional)
  requires: D-xylose 1-dehydrogenase (EC 1.1.1.175)
H2O + D-Xylonolactone => H+ + D-Xylonate (rxn01751; conditional)
  requires: Xylonolactonase (EC 3.1.1.68)
D-Xylonate => H2O + 2-Dehydro-3-deoxy-D-xylonate (rxn01753; conditional)
  requires: Xylonate dehydratase (EC 4.2.1.82)
2-Dehydro-3-deoxy-D-xylonate <=> Pyruvate + Glycolaldehyde (rxn01306; conditional)
L-Xylulose 1-phosphate <=> Glycerone-phosphate + Glycolaldehyde (rxn01308; conditional)
NADP + Gulonate <=> NADPH + H+ + Glucuronate (rxn01079; conditional)
ATP + Glucuronate => ADP + H+ + 1-Phospho-alpha-D-glucuronate (rxn01076; conditional)
NAD + Ribitol 5-phosphate <=> NADH + 2 H+ + D-Ribulose5-phosphate (rxn01112; conditional)
D-Ribulose5-phosphate <=> D-Xylulose5-phosphate (rxn01116; conditional)
  requires: Ribulose-phosphate 3-epimerase (EC 5.1.3.1)
ATP + D-Lyxulose => ADP + H+ + D-Xylulose5-phosphate (rxn01199; conditional)
  requires: Xylulose kinase (EC 2.7.1.17)
L-ribulose-5-phosphate <=> D-Xylulose5-phosphate (rxn04082; conditional)
  requires: L-ribulose-5-phosphate 4-epimerase (EC 5.1.3.4)
NADP + Ribitol 5-phosphate <=> NADPH + 2 H+ + D-Ribulose5-phosphate (rxn01113; conditional)
ATP + D-Ribulose => ADP + H+ + D-Ribulose5-phosphate (rxn01114; conditional)
  requires: Ribulokinase (EC 2.7.1.16) OR D-ribulokinase (EC 2.7.1.47)
D-Altronate => H2O + 2-keto-3-deoxygluconate (rxn01122; conditional)
  requires: altronate dehydratase (EC 4.2.1.7)
NAD + 2-keto-3-deoxygluconate <=> NADH + H+ + 2,5-Diketo-3-deoxy-D-gluconate (rxn01124; conditional)
  requires: 2-dehydro-3-deoxy-D-gluconate 5-dehydrogenase (EC 1.1.1.127)
5-Dehydro-4-deoxy-D-glucuronate <=> 2,5-Diketo-3-deoxy-D-gluconate (rxn03043; conditional)
  requires: 4-deoxy-L-threo-5-hexosulose-uronate ketol-isomerase (EC 5.3.1.17)
NAD + L-Lyxitol <=> NADH + H+ + L-Arabinose (rxn01290; conditional)
L-Arabinose <=> L-Ribulose (rxn01292; conditional)
  requires: L-arabinose isomerase (EC 5.3.1.4)
ATP + L-Ribulose => ADP + H+ + L-ribulose-5-phosphate (rxn01763; conditional)
  requires: Ribulokinase (EC 2.7.1.16)
L-ribulose-5-phosphate <=> L-Xylulose 5-phosphate (rxn02321; conditional)
  requires: L-ribulose-5-phosphate 3-epimerase UlaE (EC 5.1.3.22) (L-ascorbate utilization protein E) OR L-ribulose-5-phosphate 3-epimerase UlaE (EC 5.1.3.22) OR L-xylulose 5-phosphate 3-epimerase (EC 5.1.3.-) OR L-xylulose 5-phosphate 3-epimerase (EC 5.1.3.-) homolog
ATP + L-Lyxulose => ADP + H+ + L-Xylulose 5-phosphate (rxn01389; conditional)
  requires: L-xylulose/3-keto-L-gulonate kinase (EC 2.7.1.-)
NADP + L-Lyxitol <=> NADPH + H+ + L-Arabinose (rxn01291; conditional)
  requires: oxidoreductase of aldo/keto reductase family, subgroup 1
2 Cytochrome c3+ + Ribitol <=> 2 H+ + 2 Cytochrome c2+ + D-Ribulose (rxn01382; conditional)
NAD + Ribitol <=> NADH + H+ + D-Ribulose (rxn01383; conditional)
  requires: Ribitol 2-dehydrogenase (EC 1.1.1.56)
NAD + D-Lyxitol <=> NADH + H+ + D-Ribulose (rxn04932; conditional)
NADP + D-Lyxitol <=> NADPH + H+ + D-Ribulose (rxn04942; conditional)
NAD + Xylitol <=> NADH + H+ + D-Lyxulose (rxn01385; conditional)
  requires: Xylitol dehydrogenase (EC 1.1.1.9)
D-Lyxulose <=> D-Lyxose (rxn01386; conditional)
NAD + L-Lyxitol <=> NADH + H+ + L-Lyxulose (rxn01391; conditional)
ATP + L-Lyxulose => ADP + H+ + L-Xylulose 1-phosphate (rxn01390; conditional)
  requires: Rhamnulokinase (EC 2.7.1.5)
NADP + Xylitol <=> NADPH + H+ + L-Lyxulose (rxn01392; conditional)
L-Lyxulose <=> L-Lyxose (rxn01394; conditional)
  requires: L-rhamnose isomerase (EC 5.3.1.14) AND Predicted L-rhamnose isomerase RhaI (EC 5.3.1.14) AND Alternative L-rhamnose isomerase (EC 5.3.1.14)
NAD + L-Lyxitol <=> NADH + H+ + L-Ribulose (rxn01764; conditional)
NAD + D-Mannonate <=> NADH + H+ + D-Fructuronate (rxn01775; conditional)
  requires: D-mannonate oxidoreductase (EC 1.1.1.57)
Glucuronate <=> D-Fructuronate (rxn01080; conditional)
  requires: Uronate isomerase (EC 5.3.1.12)
NAD + D-Altronate <=> NADH + H+ + D-Tagaturonate (rxn01857; conditional)
  requires: Altronate oxidoreductase (EC 1.1.1.58) OR tagaturonate reductase (EC 1.1.1.58)
galacturonate <=> D-Tagaturonate (rxn15293; conditional)
  requires: Uronate isomerase (EC 5.3.1.12)
D-Galacturonate <=> D-Tagaturonate (rxn01457; conditional)
  requires: Uronate isomerase (EC 5.3.1.12)
NAD + Gulonate <=> NADH + H+ + 3-Dehydro-L-gulonate (rxn01913; conditional)
H+ + 3-Dehydro-L-gulonate => CO2 + L-Lyxulose (rxn01393; conditional)
NAD + Xylitol <=> NADH + H+ + L-Lyxulose (rxn04064; conditional)
CTP + Ribitol 5-phosphate => PPi + H+ + CDP-ribitol (rxn02089; conditional)
4-(4-Deoxy-alpha-D-gluc-4-enuronosyl)-D-galacturonate <=> 2 5-Dehydro-4-deoxy-D-glucuronate (rxn03042; conditional)
NAD + D-Lyxitol <=> NADH + H+ + D-Lyxulose (rxn03883; conditional)
  requires: D-arabinitol 4-dehydrogenase (EC 1.1.1.11)
NADP + D-Lyxitol <=> NADPH + H+ + D-Lyxulose (rxn04941; conditional)
Xylose <=> D-Lyxulose (rxn01044; conditional)
  requires: Xylose isomerase (EC 5.3.1.5)
D-Mannonate => H2O + 2-keto-3-deoxygluconate (rxn03885; conditional)
  requires: Mannonate dehydratase (EC 4.2.1.8)
H2O + Digalacturonate <=> 2 D-Galacturonate (rxn05122; conditional)
NADP + L-Galactonate <=> NADPH + H+ + D-Galacturonate (rxn07491; gapfilling)
NADPH + H+ + L-Glycerose <=> NADP + Glycerol (rxn09954; gapfilling)
NADP + Xylose <=> NADPH + H+ + D-Xylonolactone (rxn01042; conditional)
NAD + 3-Dehydro-L-gulonate <=> NADH + H+ + 2,3-Dioxo-L-gulonate (rxn01911; conditional)
  requires: 3-dehydro-L-gulonate 2-dehydrogenase (EC 1.1.1.130)
H2O + 2,3-Dioxo-L-gulonate => CO2 + L-Xylonate (rxn03111; conditional)
NADP + 3-Dehydro-L-gulonate <=> NADPH + H+ + 2,3-Dioxo-L-gulonate (rxn01912; conditional)
  requires: 3-dehydro-L-gulonate 2-dehydrogenase (EC 1.1.1.130)
H2O + 2,3-Dioxo-L-gulonate => CO2 + L-Lyxonate (rxn03274; conditional)
H+ + 3-keto-L-gulonate-6-phosphate => CO2 + L-Xylulose 5-phosphate (rxn04928; conditional)
  requires: 3-keto-L-gulonate-6-phosphate decarboxylase UlaD (EC 4.1.1.85) (L-ascorbate utilization protein D) OR 3-keto-L-gulonate 6-phosphate decarboxylase homolog OR 3-keto-L-gulonate 6-phosphate decarboxylase OR 3-keto-L-gulonate-6-phosphate decarboxylase UlaD (EC 4.1.1.85)
ATP + 3-Dehydro-L-gulonate => ADP + H+ + 3-keto-L-gulonate-6-phosphate (rxn04930; conditional)
  requires: L-xylulose/3-keto-L-gulonate kinase (EC 2.7.1.-)